One subsystem of Koduru2022 - Lactobacillus casei LC5 (BioModels MODEL2210190003), a genome-scale metabolic model of Lacticaseibacillus casei: 3 reactions and 3 genes.

- 2-Carboxy-2,5-dihydro-5-oxofuran-2-acetate → 5-Oxo-4,5-dihydrofuran-2-acetate + CO2 + H+ in the cytosol. 4-carboxymuconolactone decarboxylase (EC 4.1.1.44), encoded by COBRAProtein35.
- 3-Carboxy-cis,cis-muconate + H+ ⇌ 4-Carboxymuconolactone in the cytosol. 3-carboxy-cis,cis-muconate cycloisomerase (EC 5.5.1.2), encoded by COBRAProtein74.
- 4-Carboxymuconolactone + H+ → 5-Oxo-4,5-dihydrofuran-2-acetate + CO2 in the cytosol. 4-carboxymuconolactone decarboxylase (EC 4.1.1.44), encoded by COBRAProtein35 or COBRAProtein36.

Subsystem: Benzoate degradation